Organism: Escherichia coli O6:H1 (strain CFT073 / ATCC 700928 / UPEC)

Sub-pathway: (S)-dihydroorotate from bicarbonate
Step 1 of 3: Carbamoyl phosphate synthase small chain, gene carA (c0040), UniProt Q8FLB1, EC 6.3.5.5
  hydrogencarbonate + L-glutamine + 2 ATP + H2O = carbamoyl phosphate + L-glutamate + 2 ADP + phosphate + 2 H(+) [RHEA:18633]
  L-glutamine + H2O = L-glutamate + NH4(+) [RHEA:15889]
  Function: Small subunit of the glutamine-dependent carbamoyl phosphate synthetase (CPSase). CPSase catalyzes the formation of carbamoyl phosphate from the ammonia moiety of glutamine, carbonate, and phosphate donated by ATP, constituting the first step of 2 biosynthetic pathways, one leading to arginine and/or urea and the other to pyrimidine nucleotides. The small subunit (glutamine amidotransferase) binds and cleaves glutamine to supply the large subunit with the substrate ammonia.
  Evidence for the pathway: by sequence model
Step 1 of 3: Carbamoyl phosphate synthase large chain, gene carB (c0041), UniProt Q8FLB0, EC 6.3.4.16, 6.3.5.5
  hydrogencarbonate + L-glutamine + 2 ATP + H2O = carbamoyl phosphate + L-glutamate + 2 ADP + phosphate + 2 H(+) [RHEA:18633]
  hydrogencarbonate + NH4(+) + 2 ATP = carbamoyl phosphate + 2 ADP + phosphate + 2 H(+) [RHEA:18029]
  Cofactors: Mg(2+), Mn(2+)
  Function: Large subunit of the glutamine-dependent carbamoyl phosphate synthetase (CPSase). CPSase catalyzes the formation of carbamoyl phosphate from the ammonia moiety of glutamine, carbonate, and phosphate donated by ATP, constituting the first step of 2 biosynthetic pathways, one leading to arginine and/or urea and the other to pyrimidine nucleotides. The large subunit (synthetase) binds the substrates ammonia (free or transferred from glutamine from the small subunit), hydrogencarbonate and ATP and carries out an ATP-coupled ligase reaction, activating hydrogencarbonate by forming carboxy phosphate which reacts with ammonia to form carbamoyl phosphate.
  Evidence for the pathway: by sequence model
Step 2 of 3: Aspartate carbamoyltransferase catalytic subunit, gene pyrB (c5345), UniProt P0A787, EC 2.1.3.2
  carbamoyl phosphate + L-aspartate = N-carbamoyl-L-aspartate + phosphate + H(+) [RHEA:20013]
  Function: Catalyzes the condensation of carbamoyl phosphate and aspartate to form carbamoyl aspartate and inorganic phosphate, the committed step in the de novo pyrimidine nucleotide biosynthesis pathway.
  Evidence for the pathway: by sequence model
Step 3 of 3: Dihydroorotase, gene pyrC (c1329), UniProt Q8FIR2, EC 3.5.2.3
  (S)-dihydroorotate + H2O = N-carbamoyl-L-aspartate + H(+) [RHEA:24296]
  Cofactors: Zn(2+)
  Function: Catalyzes the reversible cyclization of carbamoyl aspartate to dihydroorotate.
  Evidence for the pathway: by sequence model

Sub-pathway: orotate from (S)-dihydroorotate (quinone route)
Step 1 of 1: Dihydroorotate dehydrogenase (quinone), gene pyrD (c1081), UniProt Q8FJ91, EC 1.3.5.2
  (S)-dihydroorotate + a quinone = orotate + a quinol [RHEA:30187]
  Cofactors: FMN
  Location: Cell membrane; Peripheral membrane protein
  Evidence for the pathway: by sequence model

Sub-pathway: UMP from orotate
Step 1 of 2: Orotate phosphoribosyltransferase, gene pyrE (c4466), UniProt P0A7E4, EC 2.4.2.10
  orotidine 5'-phosphate + diphosphate = orotate + 5-phospho-alpha-D-ribose 1-diphosphate [RHEA:10380]
  Cofactors: Mg(2+)
  Evidence for the pathway: by sequence model
Step 2 of 2: Orotidine 5'-phosphate decarboxylase, gene pyrF (c1750), UniProt Q8FHU2, EC 4.1.1.23
  orotidine 5'-phosphate + H(+) = UMP + CO2 [RHEA:11596]
  Function: Catalyzes the decarboxylation of orotidine 5'-monophosphate (OMP) to uridine 5'-monophosphate (UMP).
  Evidence for the pathway: by sequence model

Pathway: UMP biosynthesis via de novo pathway (pyrimidine metabolism) in Escherichia coli O6:H1 (strain CFT073 / ATCC 700928 / UPEC).
